Microautophagy
Atlas of Inflammation Resolution. Organism: Homo sapiens.

Reactions and influences:
1. unwanted protein [cytoplasm] => unwanted protein {ubiquitinated} [cytoplasm] (PMID 22361144, 31416855)
2. ESCRT complexes [lateendosomelumen] activates ESCRT 0-3 [cytoplasm] (PMID 31416855, 22361144)
3. ESCRT complexes [lateendosomelumen] activates VPS4A [cytoplasm] (PMID 31416855, 22361144)
4. ESCRT complexes [lateendosomelumen] activates VTA1 [cytoplasm] (PMID 31416855, 22361144)
5. ESCRT-0:ESCRT-I [cytosol] activates ESCRT-0:ESCRT-I [lateendosomelumen] (PMID 31416855, 22361144)
6. ESCRT-0:ESCRT-I:ESCRT-II [cytosol] activates ESCRT-0:ESCRT-I:ESCRT-II [lateendosomelumen] (PMID 31416855, 22361144)
7. ESCRT-0:ESCRT-I:ESCRT-II [lateendosomelumen] activates CHMP6 [cytoplasm] (PMID 31416855, 22361144)
8. unwanted protein:ESCRT-0 [cytosol] activates ESCRT-0 [cytoplasm] (PMID 22361144, 31416855)
9. ESCRT-0:PI3P [cytosol] activates ESCRT-0 [lateendosomelumen] (PMID 22361144, 31416855)
10. CHMP4(A-C):CHMP6:CHMP3 [cytosol] activates CHMP4(A-C):CHMP6:CHMP3 [lateendosomelumen] (PMID 31416855, 22361144)
11. CHMP4(A-C):CHMP6:CHMP3:CHMP2B:CHMP2A [cytosol] activates CHMP4(A-C):CHMP6:CHMP3:CHMP2(A-B) [lateendosomelumen] (PMID 31416855, 22361144)
12. CHMP4(A-C):CHMP6:CHMP3:CHMP2(A-B):IST1:CHMP1B:CHMP1A [cytosol] activates ESCRT-III [lateendosomelumen] (PMID 31416855, 22361144)
13. ESCRT-0:ESCRT-I:ESCRT-II:ESCRT-III [cytosol] activates ESCRT-0:ESCRT-I:ESCRT-II:ESCRT-III [lateendosomelumen] (PMID 22361144, 31416855)
14. VPS4A:ESCRT-0:ESCRT-I:ESCRT-II:ESCRT-III [cytosol] activates ESCRT complexes [lateendosomelumen] (PMID 31416855, 22361144)
15. VTA1:VPS4A [cytosol] activates VPS4A:VTA1 [lateendosomelumen] (PMID 31416855, 22361144)

Genes: HPSE, VPS37A, VPS28, VPS25, SNF8, HGS, CHMP6, CHMP3, CHMP2A, CHMP2B, CHMP1B, CHMP1A, IST1, VPS4A, VTA1

Small molecules and drugs: PI3P